NFE2L2: innate immunity interactions
Curated in InnateDB. Organism: Homo sapiens.

CFTR interacts with NFE2L2 (transcriptional regulation; CFTR dna). chromatin immunoprecipitation assay, epithelial cell, bronchial epithelial cell line, PMID 20309604
Keap1 interacts with NFE2L2 (physical association). anti tag coimmunoprecipitation, epithelial cell, embryonic kidney cell line, PMID 20173742
NFE2L2 interacts with Eif4ebp1 (physical association). electrophoretic mobility shift assay, PMID 16647090; electrophoretic mobility supershift assay, fibroblast, embryonic fibroblast cell line, PMID 16647090
NFE2L2 interacts with GCLC (physical association; GCLC dna). unspecified method, PMID 16551616; chromatin immunoprecipitation assays, hepatocyte, hepatoma cell line, PMID 19666106
NFE2L2 interacts with GCLM (physical association; GCLM dna). unspecified method, PMID 10559251; unspecified method, PMID 17609210; chromatin immunoprecipitation assays, hepatocyte, hepatoma cell line, PMID 19666106
NFE2L2 interacts with JUN (physical association). coimmunoprecipitation, hepatocyte, hepatoma cell line, PMID 19666106; affinity chromatography technology, PMID 9872330; affinity chromatography technology, PMID 20232342
NQO1 interacts with NFE2L2 (transcriptional regulation; NQO1 dna). chromatin immunoprecipitation assay, epithelial cell, bronchial epithelial cell line, PMID 20309604
SQSTM1 interacts with NFE2L2 (transcriptional regulation). chromatin immunoprecipitation assay, epithelial cell, cervical cancer cell line, PMID 20452972
YY1 interacts with NFE2L2 (physical association). coimmunoprecipitation, epithelial cell, bronchial epithelial cell line, PMID 20309604; affinity chromatography technology, PMID 20309604